Characterised fungal biosynthetic genes: aurovertin A (FunBGCs)

Organism: Calcarisporium arbuscula NRRL 3705

Genes, in cluster order
- aurA (ALD83627.1; 2497 aa, +): polyketide synthase AurA

References: PMID 26340065